casbene biosynthetic gene cluster from Jatropha curcas (MIBiG BGC0002724)

Organism: Jatropha curcas (NCBI taxon 180498)
Biosynthetic class: terpene
Locus: GPS_020388193.1, positions 848629-912207. Evidence linking the locus to the compound: Heterologous expression
Annotation: completeness unknown, quality questionable.

Compounds
- casbene

Genes, in cluster order
- LOC105629810 (XP_037497842.1): casbene synthase, chloroplastic. predicted role: biosynthetic; domains Terpene_synth, Terpene_synth_C
- LOC105645474 (XP_037497843.1): premnaspirodiene oxygenase. predicted role: biosynthetic, additional; domains p450
- LOC105645476 (XP_037497844.1): LOW QUALITY PROTEIN: casbene synthase, chloroplastic. predicted role: biosynthetic; domains Terpene_synth, Terpene_synth_C
- CYP726A20 (XP_037497855.1): LOW QUALITY PROTEIN: premnaspirodiene oxygenase-like. predicted role: biosynthetic, additional; domains p450

References: PMID 25172144, doi:10.1105/tpc.114.129668